EC 2.4.1.351: rhamnogalacturonan I rhamnosyltransferase

Other names: RG I rhamnosyltransferase
Class: Transferases (EC 2.-.-.-) > Glycosyltransferases (EC 2.4.-.-) > Hexosyltransferases (EC 2.4.1.-)
Reaction catalysed:
- alpha-D-galacturonosyl-[(1->2)-alpha-L-rhamnosyl-(1->4)-alpha-D-galacturonosyl](n) + UDP-beta-L-rhamnose = [(1->2)-alpha-L-rhamnosyl-(1->4)-alpha-D-galacturonosyl](n+1) + UDP + H(+)
Rhea reactions: alpha-D-galacturonosyl-[(1->2)-alpha-L-rhamnosyl-(1->4)-alpha-D-galacturonosyl](n) + UDP-beta-L-rhamnose = [(1->2)-alpha-L-rhamnosyl-(1->4)-alpha-D-galacturonosyl](n+1) + UDP + H(+) (RHEA:55736)
Comments:
- The enzyme, characterized from Vigna angularis (azuki beans), participates in the biosynthesis of rhamnogalacturonan type I.
- It does not require any metal ions, and prefers substrates with a degree of polymerization larger than 7.
Pathways recorded on its proteins:
- Glycan metabolism; pectin biosynthesis (4)

Swiss-Prot proteins (4 in 1 organisms):
- Arabidopsis thaliana (Mouse-ear cress): RRT1 (Q4V398), RRT2 (Q93ZR8), RRT3 (Q6E279), RRT4 (Q6NQ51)
